CXCR-GNB/G-PI3K-AKT signaling pathway
KEGG network element N00154, Homo sapiens
Type: Reference

Definition:
CXCL8 -> CXCR2 -> GNB/G -> PI3Kgamma -> PIP3 -> AKT -> MTOR

Steps:
1. CXCL8 activates CXCR2.
2. CXCR2 activates GNB/G (GNB1, GNB2, GNB3, GNB4, GNB5, GNG2, GNG3, GNG4, GNG5, GNG7, GNG8, GNG10, GNG11, GNG12, GNG13, GNGT1, GNGT2).
3. GNB/G activates PI3Kgamma (PIK3CG, PIK3R5, PIK3R6).
4. PI3Kgamma leads to PIP3 (Phosphatidylinositol-3, 4, 5-trisphosphate).
5. PIP3 activates AKT (AKT1, AKT2, AKT3).
6. AKT activates MTOR.

Metabolites:
* Phosphatidylinositol-3,4,5-trisphosphate (C05981)

Genes:
* CXCL8; C-X-C motif chemokine ligand 8 (GeneID 3576)
* CXCR2; C-X-C motif chemokine receptor 2 (GeneID 3579)
* GNB1; G protein subunit beta 1 (GeneID 2782)
* GNB2; G protein subunit beta 2 (GeneID 2783)
* GNB3; G protein subunit beta 3 (GeneID 2784)
* GNB4; G protein subunit beta 4 (GeneID 59345)
* GNB5; G protein subunit beta 5 (GeneID 10681)
* GNG2; G protein subunit gamma 2 (GeneID 54331)
* GNG3; G protein subunit gamma 3 (GeneID 2785)
* GNG4; G protein subunit gamma 4 (GeneID 2786)
* GNG5; G protein subunit gamma 5 (GeneID 2787)
* GNG7; G protein subunit gamma 7 (GeneID 2788)
* GNG8; G protein subunit gamma 8 (GeneID 94235)
* GNG10; G protein subunit gamma 10 (GeneID 2790)
* GNG11; G protein subunit gamma 11 (GeneID 2791)
* GNG12; G protein subunit gamma 12 (GeneID 55970)
* GNG13; G protein subunit gamma 13 (GeneID 51764)
* GNGT1; G protein subunit gamma transducin 1 (GeneID 2792)
* GNGT2; G protein subunit gamma transducin 2 (GeneID 2793)
* PIK3CG; phosphatidylinositol-4,5-bisphosphate 3-kinase catalytic subunit gamma (GeneID 5294)
* PIK3R5; phosphoinositide-3-kinase regulatory subunit 5 (GeneID 23533)
* PIK3R6; phosphoinositide-3-kinase regulatory subunit 6 (GeneID 146850)
* AKT1; AKT serine/threonine kinase 1 (GeneID 207)
* AKT2; AKT serine/threonine kinase 2 (GeneID 208)
* AKT3; AKT serine/threonine kinase 3 (GeneID 10000)
* MTOR; mechanistic target of rapamycin (GeneID 2475)

Network maps:
* CXCR signaling (cancer) (nt06224)
* Human cytomegalovirus (HCMV) (nt06167)
* Kaposi sarcoma-associated herpesvirus (KSHV) (nt06164)

Pathways:
* Chemokine signaling pathway (hsa04062)

References:
* O'Hayre M et al. Chemokines and cancer: migration, intracellular signalling and intercellular communication in the microenvironment. Biochem J 409:635-49 (2008) doi:10.1042/BJ20071493
* Waugh DJ and Wilson C. The interleukin-8 pathway in cancer. Clin Cancer Res 14:6735-41 (2008) doi:10.1158/1078-0432.CCR-07-4843
* Campbell LM et al. Rationale and Means to Target Pro-Inflammatory Interleukin-8 (CXCL8) Signaling in Cancer. Pharmaceuticals (Basel) 6:929-59 (2013) doi:10.3390/ph6080929
